L-isoleucine biosynthesis in Shigella boydii serotype 18 (strain CDC 3083-94 / BS512)

Class: Amino-acid biosynthesis

Sub-pathway: L-isoleucine from 2-oxobutanoate
Step 2 of 4: Ketol-acid reductoisomerase (NADP(+)), gene ilvC (SbBS512_E4146), UniProt B2TU17, EC 1.1.1.86
  (2R)-2,3-dihydroxy-3-methylbutanoate + NADP(+) = (2S)-2-acetolactate + NADPH + H(+) [RHEA:22068]
  (2R,3R)-2,3-dihydroxy-3-methylpentanoate + NADP(+) = (S)-2-ethyl-2-hydroxy-3-oxobutanoate + NADPH + H(+) [RHEA:13493]
  Cofactors: Mg(2+)
  Function: Involved in the biosynthesis of branched-chain amino acids (BCAA). Catalyzes an alkyl-migration followed by a ketol-acid reduction of (S)-2-acetolactate (S2AL) to yield (R)-2,3-dihydroxy-isovalerate. In the isomerase reaction, S2AL is rearranged via a Mg-dependent methyl migration to produce 3-hydroxy-3-methyl-2-ketobutyrate (HMKB). In the reductase reaction, this 2-ketoacid undergoes a metal-dependent reduction by NADPH to yield (R)-2,3-dihydroxy-isovalerate.
  Evidence for the pathway: by sequence model
Step 3 of 4: Dihydroxy-acid dehydratase, gene ilvD (SbBS512_E4149), UniProt B2TU20, EC 4.2.1.9
  (2R)-2,3-dihydroxy-3-methylbutanoate => 3-methyl-2-oxobutanoate + H2O [RHEA:24809]
  (2R,3R)-2,3-dihydroxy-3-methylpentanoate => (S)-3-methyl-2-oxopentanoate + H2O [RHEA:27694]
  Cofactors: [2Fe-2S] cluster, Mg(2+)
  Evidence for the pathway: by sequence model
